9-chloro-2-(2-furyl)-5-phenylacetylamino(1,2,4)triazolo(1,5-c)quinazoline
Homo sapiens, Comparative Toxicogenomics Database, MeSH C110041

Interactions in context:
- 9-chloro-2-(2-furyl)-5-phenylacetylamino(1,2,4)triazolo(1,5-c)quinazoline binds to and results in decreased activity of ADORA3 protein (PMID 18079280)
